KRT15: pathway-derived functional interactions
Reactome functional interaction network. Organism: Homo sapiens.

- KRT15 is functionally linked, without direction, to [same complex, shared input] KRT1, KRT2, KRT3, KRT4, KRT5, KRT6A, KRT6B, KRT6C, KRT7, KRT71, KRT72, KRT73, KRT74, KRT75, KRT76, KRT77, KRT78, KRT79, KRT8, KRT80, KRT81, KRT82, KRT83, KRT84, KRT85, KRT86.